FHL3-CREB complex

Organism: Homo sapiens

Subunits:
Cyclic AMP-responsive element-binding protein 1 (CREB1, UniProt P16220). This protein binds the cAMP response element (CRE), a sequence present in many viral and cellular promoters. CREB stimulates transcription on binding to the CRE. Transcription activation is enhanced by the TORC coactivators which act independently of Ser-133 phosphorylation. Implicated in synchronization of circadian rhythmicity
Four and a half LIM domains protein 3 (FHL3, UniProt Q13643)